Relations of Homo sapiens CUL4B in Comparative Toxicogenomics Database, through Pathway Commons
This database curates links between chemicals and genes. Its gene-to-gene pairs are inferred by rule, often only because both genes are linked to the same chemical, so the cited papers may not show a direct effect.

CUL4B has its expression controlled by INS [PMID 28628672]; NOG [PMID 27188386]; PIK3CA [PMID 20453058].
CUL4B is affected by 2,2',4,4'-Tetrabromodiphenyl ether [PMID 31675489]; 2,4,6-tribromophenol [PMID 31675489]; 2,4-dibromophenyl 2,4,6-tribromophenyl ether [PMID 31675489]; 3,3',5,5'-tetrabromobisphenol A [PMID 31675489]; 3-isobutyl-1-methyl-7H-xanthine [PMID 28628672]; 5-fluorouracil [PMID 16803524]; Bisphenol B [PMID 34186270]; Cuprizon [PMID 34122009]; FR900359 [PMID 37730182]; aflatoxin B1 [PMID 27153756]; aristolochic acid A [PMID 33212167]; benzatropine [PMID 34122009]; benzo[a]pyrene [PMID 20106945, 21632981]; benzo[a]pyrene diol epoxide I [PMID 20018196]; bisphenol A [PMID 28628672, 30816183, 31601247, 31675489, 36232920, 37581432]; bisphenol F [PMID 34186270]; caffeine [PMID 35688186]; cannabidiol [PMID 34122009]; cobalt dichloride [PMID 19376846]; cocaine [PMID 15009677]; coumarin [PMID 35688186]; decabromodiphenyl ether [PMID 31675489]; dexamethasone [PMID 25047013, 28628672]; dorsomorphin [PMID 27188386]; formaldehyde [PMID 23649840].
CUL4B is affected by indometacin [PMID 28628672]; ivermectin [PMID 32959892]; methylmercury chloride [PMID 28001369]; paracetamol [PMID 21420995, 33387578]; piroxicam [PMID 21858171]; quercetin [PMID 14715546, 21632981]; sarin [PMID 19522546]; sunitinib [PMID 31533062]; trichostatin A [PMID 26272509, 27188386]; valproic acid [PMID 23179753, 25192806, 25979313, 27188386].